Causal activity model. Organism: Mus musculus.

1. chromatin DNA binding, enabled by Rxra [PMID 29431742]
   input: Mexis [PMID 29431742]
   occurs in: macrophage [PMID 29431742]
2. chromatin DNA binding, enabled by Rxrb [PMID 29431742]
   input: Mexis [PMID 29431742]
   occurs in: macrophage [PMID 29431742]
3. chromatin DNA binding, enabled by Nr1h2 [PMID 29431742]
   input: Mexis [PMID 29431742]
   occurs in: macrophage [PMID 29431742]
4. chromatin DNA binding, enabled by Nr1h3 [PMID 29431742]
   input: Abca1 [PMID 29431742]
   occurs in: macrophage [PMID 29431742]
5. lncRNA binding, enabled by Ddx17 [PMID 29431742]
   input: Mexis [PMID 29431742]
   occurs in: macrophage [PMID 29431742]
6. chromatin DNA binding, enabled by Mexis [PMID 29431742]
   input: Abca1 [PMID 29431742]
   occurs in: macrophage [PMID 29431742]
7. activity of Mexis [PMID 29431742]
   part of: cellular response to oxidised low-density lipoprotein particle stimulus (occurs in macrophage) [PMID 29431742]
8. activity of Mexis [PMID 29431742]
   part of: gene expression (occurs in macrophage; input Abca1) [PMID 29431742]
9. activity of Rxra [PMID 29431742]
   part of: gene expression (occurs in macrophage; input Abca1) [PMID 29431742]
10. activity of Mexis [PMID 29431742]
   part of: cholesterol efflux (occurs in macrophage) [PMID 29431742]
11. activity of Mexis [PMID 29431742]
   part of: cholesterol homeostasis (occurs in peritoneal macrophage) [PMID 29431742]
12. activity of Mexis [PMID 29431742]
   part of: gene expression (occurs in liver; input Abca1) [PMID 29431742]
13. activity of Mexis [PMID 29431742]
   part of: artery development [PMID 29431742]
14. activity of Mexis [PMID 29431742]
   part of: chromatin organization [PMID 29431742]
15. protein binding, enabled by Mexis [PMID 29431742]
   occurs in: macrophage [PMID 29431742]
16. chromatin DNA binding, enabled by Ddx17 [PMID 29431742]
   input: Abca1 [PMID 29431742]
17. activity of Ddx17 [PMID 29431742]
   part of: gene expression (occurs in macrophage; input Abca1) [PMID 29431742]
Other statements:
- Abca1
- Abca1 (located in macrophage) [PMID 29431742]
- Lexis1 (located in liver) [PMID 29431742]
- Mexis
- Mexis (located in adipose tissue) [PMID 29431742]
- Mexis (located in chromatin) [PMID 29431742]
- Mexis (located in macrophage) [PMID 29431742]
- Mexis (located in nucleus) [PMID 29431742]
- Rplp0 (located in cytoplasm) [PMID 29431742]
- cholesterol efflux
- gene expression
- macrophage
- molecular_function

Gene products: Abca1, Ddx17, Lexis1, Mexis, Nr1h2, Nr1h3, Rplp0, Rxra, Rxrb

Model: PMID:29431742 MeXis mouse